A mathematical model (Homo sapiens)

Compartments: cytoplasm (size 0.72) GO:0005737; extracellular (size 0.2) GO:0005576; mitochondrial matrix (size 0.08) GO:0005759

Species
- adenosine [cytoplasm]: symbol _Ad; initial 1e-05; CHEBI:16335
- adenosine [extracellular]: symbol _eAd; initial 1e-05; fixed; CHEBI:16335
- ADP [cytoplasm]: symbol _ADP; initial 0.35; CHEBI:16761
- ADP [mitochondrial matrix]: symbol _mADP; initial 0.826772; CHEBI:16761
- alpha-ketoglutarate [mitochondrial matrix]: symbol _AKG; initial 0.1; CHEBI:16810
- AMP [cytoplasm]: symbol _AMP; initial 0.113665; CHEBI:16027
- ATP [cytoplasm]: symbol _ATP; initial 3; CHEBI:15422
- ATP [mitochondrial matrix]: symbol _mATP; initial 14.1732; CHEBI:15422
- bicarbonate ion [mitochondrial matrix]: symbol _mBiC; initial 90.9883; CHEBI:17544
- bicarbonate ion [cytoplasm]: symbol _BiC; initial 19.046; CHEBI:17544
- bicarbonate ion [extracellular]: symbol _eBiC; initial 25.0599; fixed; CHEBI:17544
- carbon dioxide [mitochondrial matrix]: symbol _mCO2; initial 2.4624; CHEBI:16526
- carbon dioxide [cytoplasm]: symbol _CO2; initial 2.052; CHEBI:16526
- carbon dioxide [extracellular]: symbol _eCO2; initial 1.78383; fixed; CHEBI:16526
- creatine [cytoplasm]: symbol _Cr; initial 3.9; CHEBI:16919
- FAD [mitochondrial matrix]: symbol _mFAD; initial 0.1; CHEBI:16238
- FADH2 [mitochondrial matrix]: symbol _mFADH; initial 1.22; CHEBI:17877
- glucose [cytoplasm]: symbol _gluc; initial 1.4; CHEBI:17234
- glucose [extracellular]: symbol _egluc; initial 2.08792; fixed; CHEBI:17234
- hydrogen ion [cytoplasm]: symbol _Hy; initial 8.51138e-05; CHEBI:15378
- hydrogen ion [mitochondrial matrix]: symbol _mHy; initial 2.13796e-05; CHEBI:15378
- hydrogen ion [extracellular]: symbol _eHy; initial 5.62341e-05; fixed; CHEBI:15378
- inorganic phosphate [cytoplasm]: symbol _Phos; initial 1.5; CHEBI:43474
- inorganic phosphate [mitochondrial matrix]: symbol _mPhos; initial 3.2; CHEBI:43474
- lactate [cytoplasm]: symbol _L0; initial 2; CHEBI:24996
- lactate [extracellular]: symbol _eL0; initial 1.902; fixed; CHEBI:24996
- lactic acid [cytoplasm]: symbol _lac; initial 0.00123353; CHEBI:28358
- lactic acid [extracellular]: symbol _eL; initial 0.000775053; fixed; CHEBI:28358
- NAD [cytoplasm]: symbol _NAD; initial 0.29703; CHEBI:15846
- NAD [mitochondrial matrix]: symbol _mNAD; initial 9.09091; CHEBI:15846
- NADH [cytoplasm]: symbol _NADH; initial 0.0029703; CHEBI:16908
- NADH [mitochondrial matrix]: symbol _mNADH; initial 0.909091; CHEBI:16908
- oxaloacetate [mitochondrial matrix]: symbol _Ox; initial 0.54; CHEBI:16452
- oxygen [mitochondrial matrix]: symbol _mO2; initial 0.02275; CHEBI:15379
- oxygen [cytoplasm]: symbol _O2; initial 0.0455; CHEBI:15379
- oxygen [extracellular]: symbol _eO2; initial 0.05; fixed; CHEBI:15379
- phosphocreatine [cytoplasm]: symbol _PCr; initial 5.85; CHEBI:17287
- potassium ion [extracellular]: symbol _eK; initial 2.8; fixed; CHEBI:29103
- potassium ion [cytoplasm]: symbol _K; initial 180; CHEBI:29103
- pyruvate [cytoplasm]: symbol _Py0; initial 0.12; CHEBI:15361
- pyruvate [mitochondrial matrix]: symbol _mPy0; initial 0.382183; CHEBI:15361
- pyruvate [extracellular]: symbol _ePy0; initial 0.12; fixed; CHEBI:15361
- sites on cellular proteins bound to protons [cytoplasm]: symbol PbufH; initial 2
- sites on cellular proteins capable of binding protons [cytoplasm]: symbol Pbuf; initial 10
- sodium ion [cytoplasm]: symbol _Na; initial 15; CHEBI:29101
- sodium ion [extracellular]: symbol _eNa; initial 138; fixed; CHEBI:29101
- succinate [mitochondrial matrix]: symbol _suc; initial 0.1; CHEBI:15741

Reactions
1. glycolysis in one step (biochemical reaction): glucose [cytoplasm] + 2 NAD [cytoplasm] + 2 ADP [cytoplasm] + 2 inorganic phosphate [cytoplasm] <=> 2 NADH [cytoplasm] + 2 pyruvate [cytoplasm] + 4 hydrogen ion [cytoplasm] + 2 ATP [cytoplasm]
   rate = Vol_exm * Vmax_glucN * _gluc * _NAD^2 * _ADP^2 * _Phos^2 / ((Km_glucNgl + _gluc) * (Km_glucNN^2 + _NAD^2) * (Km_glucNA^2 + _ADP^2) * (Km_glucNP^2 + _Phos^2))
   with Km_glucNA = 0.07 millimolar, Km_glucNN = 1 millimolar, Km_glucNP = 0.3 millimolar, Km_glucNgl = 0.05 millimolar
2. PDH reaction plus first stages of the TCA cycle (biochemical reaction): pyruvate [mitochondrial matrix] + oxaloacetate [mitochondrial matrix] + 2 NAD [mitochondrial matrix] <=> alpha-ketoglutarate [mitochondrial matrix] + 2 carbon dioxide [mitochondrial matrix] + 2 NADH [mitochondrial matrix] + hydrogen ion [mitochondrial matrix]
   modifier: ADP [mitochondrial matrix] (raises the rate)
   rate = Vol_inm * Vmax_PyN * _mPy0 / (_mPy0 + Km_PyNP) * _Ox / (_Ox + Km_PyNO) / (1 + Ka_PyNA / _mADP) * _mNAD^2 / (_mNAD^2 + Km_PyNN^2)
   with Ka_PyNA = 0.062 millimolar, Km_PyNN = 0.909091 millimolar, Km_PyNO = 0.00064 millimolar, Km_PyNP = 0.0382183 millimolar, Vmax_PyN = 0.196579 millimolar per second
3. middle stages of the TCA cycle (biochemical reaction): alpha-ketoglutarate [mitochondrial matrix] + NAD [mitochondrial matrix] + ADP [mitochondrial matrix] + inorganic phosphate [mitochondrial matrix] <=> carbon dioxide [mitochondrial matrix] + succinate [mitochondrial matrix] + NADH [mitochondrial matrix] + hydrogen ion [mitochondrial matrix] + ATP [mitochondrial matrix]
   rate = Vol_inm * Vmax_AKGN * _AKG * _mNAD * _mADP * _mPhos / ((Km_AKGNA + _AKG) * (Km_AKGNN + _mNAD) * (Km_AKGNAD + _mADP) * (Km_AKGNP + _mPhos))
   with Km_AKGNA = 0.3 millimolar, Km_AKGNAD = 0.0826772 millimolar, Km_AKGNN = 27.2727 millimolar, Km_AKGNP = 0.64 millimolar, Vmax_AKGN = 3.47215 millimolar per second
4. final stages of the TCA cycle (biochemical reaction): succinate [mitochondrial matrix] + NAD [mitochondrial matrix] + FAD [mitochondrial matrix] <=> oxaloacetate [mitochondrial matrix] + NADH [mitochondrial matrix] + hydrogen ion [mitochondrial matrix] + FADH2 [mitochondrial matrix]
   rate = Vol_inm * Vmax_sucN * _suc * _mNAD * _mFAD / ((Km_sucNs + _suc) * (Km_sucNN + _mNAD) * (Km_sucNF + _mFAD))
   with Km_sucNF = 0.1 millimolar, Km_sucNN = 0.454545 millimolar, Km_sucNs = 0.3 millimolar, Vmax_sucN = 1.38097 millimolar per second
5. oxidation of NADH (biochemical reaction): 2 NADH [mitochondrial matrix] + oxygen [mitochondrial matrix] + 22 hydrogen ion [mitochondrial matrix] <=> 2 NAD [mitochondrial matrix] + 20 hydrogen ion [cytoplasm]
   rate = Vmax_NQ * _mNADH / _mNAD / (_mNADH / _mNAD + Km_NQN) * _mO2 / (_mO2 + Km_NQO) * _mHy / _Hy / (_mHy / _Hy + Km_NQH)
   with Km_NQH = 0.251189, Km_NQN = 0.2, Km_NQO = 0.05 millimolar, Vmax_NQ = 0.630867 millimole per second
6. oxidation of FADH2 (biochemical reaction): 2 FADH2 [mitochondrial matrix] + oxygen [mitochondrial matrix] + 16 hydrogen ion [mitochondrial matrix] <=> 2 FAD [mitochondrial matrix] + 16 hydrogen ion [cytoplasm]
   rate = Vmax_FQ * _mFADH / _mFAD / (_mFADH / _mFAD + Km_FQF) * _mO2 / (_mO2 + Km_FQO) * _mHy / _Hy / (_mHy / _Hy + Km_FQH)
   with Km_FQF = 24.4, Km_FQH = 0.251189, Km_FQO = 0.0011375 millimolar, Vmax_FQ = 0.0414291 millimole per second
7. proton leak (transport): hydrogen ion [cytoplasm] <=> hydrogen ion [mitochondrial matrix]
   rate = k1_lk * (exp(k2_lk * PMF) - 1)
   with k1_lk = 6.27853e-05 millimole per second, k2_lk = 0.038 per millivolt
8. oxidative phosphorylation (biochemical reaction): ADP [mitochondrial matrix] + inorganic phosphate [mitochondrial matrix] + 3 hydrogen ion [cytoplasm] <=> ATP [mitochondrial matrix] + 3 hydrogen ion [mitochondrial matrix]
   rate = VmaxC_oxp * ((100 * p_a_C + p_c1_C * exp(3 * 0.0374 * 50)) * K_F1 * _mATP / _mADP / _mPhos - exp(3 * 0.0374 * PMF) * (p_a_C + p_c2_C * K_F1 * _mATP / _mADP / _mPhos)) / ((1 + p_1_C * K_F1 * _mATP / _mADP / _mPhos) * exp(3 * 0.0374 * 50) + (p_2_C + p_3_C * K_F1 * _mATP / _mADP / _mPhos) * exp(3 * 0.0374 * PMF)) / 1000
   with K_F1 = 1.71e+06, VmaxC_oxp = -34.9816 millimolar, p_1_C = 1.346e-08, p_2_C = 7.739e-07, p_3_C = 6.65e-15, p_a_C = 1.656e-05 per second, p_c1_C = 9.651e-14 per second, p_c2_C = 4.585e-14 per second
9. production and dissociation of carbonic acid (biochemical reaction): carbon dioxide [mitochondrial matrix] <=> hydrogen ion [mitochondrial matrix] + bicarbonate ion [mitochondrial matrix]
   rate = Vol_inm * (k_CHm * _mCO2 - k_nCHm * _mHy * _mBiC)
   with k_CHm = 0.0269953 per second, k_nCHm = 34.1713 per millimolar per second
10. lactate to pyruvate interconversion (biochemical reaction): pyruvate [cytoplasm] + NADH [cytoplasm] + hydrogen ion [cytoplasm] <=> lactate [cytoplasm] + NAD [cytoplasm]
   rate = Vol_exm * Vmax_PyL * (1 / (1 + Km_PyLPy / _Py0 + Km_PyLNH / _NADH + Km_PyLPN / _Py0 / _NADH + Km_PyLH / _Hy) - VR_PyL / (1 + Km_PyLL / _L0 + Km_PyLN / _NAD + Km_PyLLN / _L0 / _NAD))
   with Km_PyLH = 0.000170228 millimolar, Km_PyLL = 2 millimolar, Km_PyLLN = 0.24 millimolar squared, Km_PyLN = 0.03 millimolar, Km_PyLNH = 0.0062 millimolar, Km_PyLPN = 3.4e-05 millimolar squared, Km_PyLPy = 0.034 millimolar, VR_PyL = 0.435369, Vmax_PyL = 0.0558601 millimolar per second
11. PCr to ATP interconversion (biochemical reaction): phosphocreatine [cytoplasm] + ADP [cytoplasm] + hydrogen ion [cytoplasm] <=> creatine [cytoplasm] + ATP [cytoplasm]
   rate = Vol_exm * (k_PCrATP * _PCr * _ADP * _Hy - k_nPCrATP * _Cr * _ATP)
   with k_PCrATP = 1.69258 per millimolar squared per second, k_nPCrATP = 2.52109e-05 per millimolar per second
12. non-pumping ATP use (biochemical reaction): ATP [cytoplasm] <=> ADP [cytoplasm] + inorganic phosphate [cytoplasm]
   rate = Vol_exm * Vmax_ATPuse * _ATP / (Km_ATPuse + _ATP)
   with Km_ATPuse = 0.3 millimolar, Vmax_ATPuse = 0.148973 millimolar per second
13. adenlyate kinase reaction (biochemical reaction): 2 ADP [cytoplasm] <=> ATP [cytoplasm] + AMP [cytoplasm]
   rate = Vol_exm * (k_ADPATP * _ADP^2 - k_nADPATP * _ATP * _AMP)
   with k_ADPATP = 1055 per millimolar per second, k_nADPATP = 379 per millimolar per second
14. AMP degradation (biochemical reaction): AMP [cytoplasm] <=> adenosine [cytoplasm]
   rate = Vol_exm * (k_AMPAd * _AMP - k_nAMPAd * _Ad)
   with k_AMPAd = 1.21952e-06 per second, k_nAMPAd = 0.0138617 per second
15. lactic acid dissociation (biochemical reaction): lactic acid [cytoplasm] <=> lactate [cytoplasm] + hydrogen ion [cytoplasm]
   rate = Vol_exm * (k_LH * _lac - k_nLH * _L0 * _Hy)
   with k_LH = 23090.7 per second, k_nLH = 167324 per millimolar per second
16. production and dissociation of carbonic acid (biochemical reaction): carbon dioxide [cytoplasm] <=> hydrogen ion [cytoplasm] + bicarbonate ion [cytoplasm]
   rate = Vol_exm * (k_CHi * _CO2 - k_nCHi * _Hy * _BiC)
   with k_CHi = 0.195541 per second, k_nCHi = 247.52 per millimolar per second
17. general buffer reaction (biochemical reaction): sites on cellular proteins bound to protons [cytoplasm] <=> sites on cellular proteins capable of binding protons [cytoplasm] + hydrogen ion [cytoplasm]
   rate = Vol_exm * (k_Pbuf * PbufH - k_nPbuf * Pbuf * _Hy)
   with k_Pbuf = 0.288811 per second, k_nPbuf = 678.647 per millimolar per second
18. lactic acid dissociation (biochemical reaction): lactic acid [extracellular] <=> lactate [extracellular] + hydrogen ion [extracellular]
   rate = Vol_ecs * (k_LH * _eL - k_nLH * _eL0 * _eHy)
   with k_LH = 23090.7 per second, k_nLH = 167324 per millimolar per second
19. production and dissociation of carbonic acid (biochemical reaction): carbon dioxide [extracellular] <=> hydrogen ion [extracellular] + bicarbonate ion [extracellular]
   rate = Vol_ecs * (k_CHe * _eCO2 - k_nCHe * _eHy * _eBiC)
   with k_CHe = 0.058826 per second, k_nCHe = 74.4633 per millimolar per second
20. malate-aspartate shuttle (transport): NADH [cytoplasm] + hydrogen ion [cytoplasm] + NAD [mitochondrial matrix] <=> NADH [mitochondrial matrix] + hydrogen ion [mitochondrial matrix] + NAD [cytoplasm]
   rate = k_MAshut * _NADH * _Hy * _mNAD - k_nMAshut * _mNADH * _mHy * _NAD
   with k_MAshut = 10000 litre per millimolar squared per second, k_nMAshut = 1000 litre per millimolar squared per second
21. pyruvate transport (transport): pyruvate [cytoplasm] + hydrogen ion [cytoplasm] <=> pyruvate [mitochondrial matrix] + hydrogen ion [mitochondrial matrix]
   rate = Vmax_Pyshut * (_Py0 * _Hy - _mPy0 * _mHy) / ((_Py0 * _Hy + K_Pyshut * (1 + p_Pyshut)) * (_mPy0 * _mHy + K_Pyshut * (1 + p_Pyshut)) - K_Pyshut^2 * p_Pyshut^2)
   with K_Pyshut = 1.37246e-05 millimolar squared, Vmax_Pyshut = 5.39974e-06 litre millimolar cubed per second, p_Pyshut = 0.5
22. phosphate transport (transport): inorganic phosphate [cytoplasm] + hydrogen ion [cytoplasm] <=> inorganic phosphate [mitochondrial matrix] + hydrogen ion [mitochondrial matrix]
   rate = Vmax_Phosshut * (_Phos * _Hy - _mPhos * _mHy) / ((_Phos * _Hy + K_Phosshut * (1 + p_Phosshut)) * (_mPhos * _mHy + K_Phosshut * (1 + p_Phosshut)) - K_Phosshut^2 * p_Phosshut^2)
   with K_Phosshut = 0.000478765 millimolar squared, Vmax_Phosshut = 0.00186561 litre millimolar cubed per second, p_Phosshut = 0.5
23. ATP-ADP antiport (transport): ADP [cytoplasm] + ATP [mitochondrial matrix] <=> ATP [cytoplasm] + ADP [mitochondrial matrix]
   rate = Vmax_ANT * (1 - k1_ANT * _ATP * _mADP / (_ADP * _mATP)) / (1 + k2_ANT * exp((-0.5) * PD_mit / 26.73) * _ATP / _ADP) / (1 + k3_ANT * _mADP / _mATP) / 1000
   with Vmax_ANT = 493.78 millimolar per second, k1_ANT = 0.8, k2_ANT = 0.1111, k3_ANT = 7.2
24. oxygen diffusion (transport): oxygen [cytoplasm] <=> oxygen [mitochondrial matrix]
   rate = k_O2shut * (_O2 - _mO2)
   with k_O2shut = 1.73434 litre per second
25. CO2 diffusion (transport): carbon dioxide [cytoplasm] <=> carbon dioxide [mitochondrial matrix]
   rate = k_CO2shut * (_CO2 - _mCO2)
   with k_CO2shut = 0.0961411 litre per second
26. bicarbonate transport (transport): bicarbonate ion [cytoplasm] <=> bicarbonate ion [mitochondrial matrix]
   rate = k_BiCshut * _BiC - k_nBiCshut * _mBiC
   with k_BiCshut = 7.86598e-05 litre per second, k_nBiCshut = 1.64654e-05 litre per second
27. active sodium potassium exchange (transport): ATP [cytoplasm] + 2 potassium ion [extracellular] + 3 sodium ion [cytoplasm] <=> ADP [cytoplasm] + inorganic phosphate [cytoplasm] + 2 potassium ion [cytoplasm] + 3 sodium ion [extracellular]
   rate = Vmax_KATP * _ATP / (Km_KATPA + _ATP) * _eK / _K / (Km_KATPK + _eK / _K) * _Na / _eNa / (Km_KATPNa + _Na / _eNa)
   with Km_KATPA = 1.4 millimolar, Km_KATPK = 0.0108889, Km_KATPNa = 0.217391, Vmax_KATP = 0.729371 millimole per second
28. glucose transport (transport): glucose [extracellular] <=> glucose [cytoplasm]
   rate = k_ecgluc * (_egluc - _gluc)
   with k_ecgluc = 0.00982672 litre per second
29. oxygen diffusion (transport): oxygen [extracellular] <=> oxygen [cytoplasm]
   rate = k_ecOO * (_eO2 - _O2)
   with k_ecOO = 8.76807 litre per second
30. CO2 diffusion (transport): carbon dioxide [extracellular] <=> carbon dioxide [cytoplasm]
   rate = k_ecCC * (_eCO2 - _CO2)
   with k_ecCC = 0.147129 litre per second
31. pyruvate diffusion (transport): pyruvate [extracellular] <=> pyruvate [cytoplasm]
   rate = k_ecPy0 * (_ePy0 - _Py0)
   with k_ecPy0 = 108.493 litre per second
32. adenosine diffusion (transport): adenosine [extracellular] <=> adenosine [cytoplasm]
   rate = k_ecAd * (_eAd - _Ad)
   with k_ecAd = 0.00180821 litre per second
33. potassium diffusion (transport): potassium ion [extracellular] <=> potassium ion [cytoplasm]
   rate = k_ecKK * (_eK - _K)
   with k_ecKK = 0.00110056 litre per second
34. sodium diffusion (transport): sodium ion [extracellular] <=> sodium ion [cytoplasm]
   rate = k_ecNa * (_eNa - _Na)
   with k_ecNa = 0.00237828 litre per second
35. lactate transport (transport): lactate [extracellular] + hydrogen ion [extracellular] <=> lactate [cytoplasm] + hydrogen ion [cytoplasm]
   rate = Vmax_ecL0H * (_eL0 * _eHy - _L0 * _Hy) / ((_eL0 * _eHy + K_ecL0H * (1 + p_ecL0H)) * (_L0 * _Hy + K_ecL0H * (1 + p_ecL0H)) - K_ecL0H^2 * p_ecL0H^2)
   with K_ecL0H = 0.000114904 millimolar squared, Vmax_ecL0H = 5.10346e-07 litre millimolar cubed per second, p_ecL0H = 0.5
36. lactic acid diffusion (transport): lactic acid [extracellular] <=> lactic acid [cytoplasm]
   rate = k_ecL * (_eL - _lac)
   with k_ecL = 0.0401243 litre per second

Rules and equations
- PD_mit = PD_mitn / pH_mc_diff * log10(_Hy / _mHy)
- PMF = PD_mit + C_elec * ln(_Hy / _mHy)
- Vmax_glucN = Vmax_glucNn * (Inh_glucN + 1) / (1 + Inh_glucN * _ATP / _ATPn * _AMPn / _AMP)

Parameters
_AMPn = 0.113665 millimolar; _ATPn = 3 millimolar; C_elec = 26.73 millivolt; Inh_glucN = 3; PD_mitn = 150 millivolt; pH_mc_diff = 0.6; Vmax_glucNn = 0.12973 millimolar per second

This is Banaji2005_Brain_Cell_Metabolism (BioModels MODEL4992089662).

Organism: Homo sapiens
Publication: PMID 15854674

This is a part of the model described in:
A physiological model of cerebral blood flow control
Murad Banaji, Ilias Tachtsidis, David Delpy, Stephen Baigent, Mathematical biosciences 2005 194:125-173; PMID: 15854674 , doi: 10.1016/j.mbs.2004.10.005
Abstract:
The construction of a computational model of the human brain circulation is described. We combine an existing model of the biophysics of the circulatory system, a basic model of brain metabolic biochemistry, and a model of the functioning of vascular smooth muscle (VSM) into a single model. This represents a first attempt to understand how the numerous different feedback pathways by which cerebral blood flow is controlled interact with each other. The present work comprises the following: Descriptions of the physiology underlying the model; general comments on the processes by which this physiology is translated into mathematics; comments on parameter setting; and some simulation results. The simulations presented are preliminary, but show qualitative agreement between model behaviour and experimental results.
The model represents the intracellular component of the model, and is translated from the implementation available with the braincirc package.